Organisms with evidence: not recorded in this copy
Source: MetaCyc
The source copy stores no step order; order and directions below are inferred from shared metabolites.

Reactions in order:
1. an [HPr protein]-Nπ-phospho-L-histidine + ribitol [out] => D-ribitol 5-phosphate + an [HPr]-L-histidine (EC 2.7.1.-)
   enzyme: protein-Nπ-phosphohistidine-ribitol phosphotransferase, gene not recorded
2. D-ribitol 5-phosphate + NAD+ <=> D-ribulose 5-phosphate + NADH + H+ (EC 1.1.1.137)
   enzyme: ribitol-5-phosphate 2-dehydrogenase, gene not recorded

This is the pathway ribitol degradation II

Identifier: PWY-8394
Pathway class: Ribitol Degradation
Expected taxonomic range: Bacillota
